Organism: Pseudomonas syringae pv. tomato (strain ATCC BAA-871 / DC3000)

Sub-pathway: 5-amino-1-(5-phospho-D-ribosyl)imidazole-4-carboxamide from 5-amino-1-(5-phospho-D-ribosyl)imidazole-4-carboxylate
Step 1 of 2: Phosphoribosylaminoimidazole-succinocarboxamide synthase, gene purC (PSPTO_3950), UniProt Q87Y59, EC 6.3.2.6
  5-amino-1-(5-phospho-D-ribosyl)imidazole-4-carboxylate + L-aspartate + ATP = (2S)-2-[5-amino-1-(5-phospho-beta-D-ribosyl)imidazole-4-carboxamido]succinate + ADP + phosphate + 2 H(+) [RHEA:22628]
  Evidence for the pathway: by sequence model

Sub-pathway: 5-formamido-1-(5-phospho-D-ribosyl)imidazole-4-carboxamide from 5-amino-1-(5-phospho-D-ribosyl)imidazole-4-carboxamide (10-formyl THF route)
Step 1 of 1: Bifunctional purine biosynthesis protein PurH, gene purH (PSPTO_4866), UniProt Q87VR9, EC 2.1.2.3, 3.5.4.10
  (6R)-10-formyltetrahydrofolate + 5-amino-1-(5-phospho-beta-D-ribosyl)imidazole-4-carboxamide = 5-formamido-1-(5-phospho-D-ribosyl)imidazole-4-carboxamide + (6S)-5,6,7,8-tetrahydrofolate [RHEA:22192]
  IMP + H2O = 5-formamido-1-(5-phospho-D-ribosyl)imidazole-4-carboxamide [RHEA:18445]
  Evidence for the pathway: by sequence model

Sub-pathway: IMP from 5-formamido-1-(5-phospho-D-ribosyl)imidazole-4-carboxamide
Step 1 of 1: Bifunctional purine biosynthesis protein PurH, gene purH (PSPTO_4866), UniProt Q87VR9, EC 2.1.2.3, 3.5.4.10
  (6R)-10-formyltetrahydrofolate + 5-amino-1-(5-phospho-beta-D-ribosyl)imidazole-4-carboxamide = 5-formamido-1-(5-phospho-D-ribosyl)imidazole-4-carboxamide + (6S)-5,6,7,8-tetrahydrofolate [RHEA:22192]
  IMP + H2O = 5-formamido-1-(5-phospho-D-ribosyl)imidazole-4-carboxamide [RHEA:18445]
  Evidence for the pathway: by sequence model

Sub-pathway: N(1)-(5-phospho-D-ribosyl)glycinamide from 5-phospho-alpha-D-ribose 1-diphosphate
Step 2 of 2: Phosphoribosylamine--glycine ligase, gene purD (PSPTO_4867), UniProt Q87VR8, EC 6.3.4.13
  5-phospho-beta-D-ribosylamine + glycine + ATP = N(1)-(5-phospho-beta-D-ribosyl)glycinamide + ADP + phosphate + H(+) [RHEA:17453]
  Cofactors: Mg(2+), Mn(2+)
  Evidence for the pathway: by sequence model

Sub-pathway: N(2)-formyl-N(1)-(5-phospho-D-ribosyl)glycinamide from N(1)-(5-phospho-D-ribosyl)glycinamide (formate route)
Step 1 of 1: Formate-dependent phosphoribosylglycinamide formyltransferase, gene purT (PSPTO_1468), UniProt Q886V7, EC 6.3.1.21
  N(1)-(5-phospho-beta-D-ribosyl)glycinamide + formate + ATP => N(2)-formyl-N(1)-(5-phospho-beta-D-ribosyl)glycinamide + ADP + phosphate + H(+) [RHEA:24829]
  Evidence for the pathway: by sequence model

Sub-pathway: 5-amino-1-(5-phospho-D-ribosyl)imidazole from N(2)-formyl-N(1)-(5-phospho-D-ribosyl)glycinamide
Step 1 of 2: Phosphoribosylformylglycinamidine synthase, gene purL (PSPTO_1459), UniProt Q886W6, EC 6.3.5.3
  N(2)-formyl-N(1)-(5-phospho-beta-D-ribosyl)glycinamide + L-glutamine + ATP + H2O = 2-formamido-N(1)-(5-O-phospho-beta-D-ribosyl)acetamidine + L-glutamate + ADP + phosphate + H(+) [RHEA:17129]
  Location: Cytoplasm
  Evidence for the pathway: by sequence model
Step 2 of 2: Phosphoribosylformylglycinamidine cyclo-ligase, gene purM (PSPTO_1700), UniProt Q885Y1, EC 6.3.3.1
  2-formamido-N(1)-(5-O-phospho-beta-D-ribosyl)acetamidine + ATP = 5-amino-1-(5-phospho-beta-D-ribosyl)imidazole + ADP + phosphate + H(+) [RHEA:23032]
  Location: Cytoplasm
  Evidence for the pathway: by sequence model

Pathway: IMP biosynthesis via de novo pathway (purine metabolism) in Pseudomonas syringae pv. tomato (strain ATCC BAA-871 / DC3000).
